Organism: Bos taurus
Type: enzyme
Specific function: Required for nuclear and mitochondrial iron-sulfur protein biosynthesis.

## Associated metabolites
Magnesium; Cobalt; Copper; Iron; Manganese

## Pathways
Cofactor biosynthesis; Iron-sulfur cluster biosynthesis

Protein: LYR motif-containing protein 4 (gene LYRM4, UniProt Q0VCG0, BMDBP01592)